Pathway figure: Prognostic Value and Significant Pathway Exploration Associated with TOP2A Involved in Papillary Thyroid Cancer
Paper: Prognostic Value and Significant Pathway Exploration Associated with TOP2A Involved in Papillary Thyroid Cancer. Mou-chun Gong, et al. Int J Gen Med. 2021;14:3485-3496. PMC8289466, F10
Text mining of the figure suggests these Homo sapiens genes: KEL, APP, ENG, CA1

Caption: The 3 consistent pathways associated with hsa-miR-96-5p, hsa-miR-635 and TOP2A.
